BEGAIN (brain-enriched guanylate kinase-associated homolog (rat))
Signalling relations curated in SPIKE. Organism: Homo sapiens.

- Upstream: ATM regulates (effect not stated) BEGAIN by phosphorylation [Matsuoka 2007, PMID 17525332]
- Interacts with: BAHD1 (Y2H) [PMID 16189514]; TRAPPC9 (Y2H) [PMID 16189514]; DTNB (Y2H) [PMID 16189514]; ZNF250 (Y2H) [PMID 16189514]; DEF6 (Y2H) [PMID 16189514]; USP2 (Y2H) [PMID 16189514]; HGS (Y2H) [PMID 16189514]; FAM107A (Y2H) [PMID 16189514]; RIBC2 (Y2H) [PMID 16189514]; KIAA0408 (Y2H) [PMID 16189514]; GFI1B (Y2H) [PMID 16713569]; ABLIM1 (Y2H) [PMID 16189514]; CATSPER1 (Y2H) [PMID 16189514]; RBL1 (Y2H) [PMID 16189514]; TRIM27 (Y2H) [PMID 16189514]; ZNF417 (Y2H) [PMID 16189514]; DMC1 (Y2H) [PMID 16189514]; ZFP64 (Y2H) [PMID 16189514]